HrcA regulon
Chlamydia muridarum Nigg, RegPrecise 3

Biological process: Heat shock response
Effector: Heat shock
Regulator family: HrcA
Regulator locus tag: TC0673
Regulog: HrcA - Chlamydiales
Regulator type: Transcription factor
Regulation mode: repressor
Size: 5 genes in 2 operons
Method: comparative genomics reconstruction; positions are relative to the first gene's start codon

Regulated operons:
Operon hcrA-grpE-dnaK
  Site: CTAGCACTCTTTGCTCGCGAGCGCTAA at -72 (score 5.8)
  hcrA (TC0673): Heat shock response transcriptional regulator HrcA, HrcA family
  grpE (TC0674): Heat shock protein GrpE
  dnaK (TC0675): Chaperone protein DnaK
Operon groS-groL
  Site: ATAGCAGTTGAGGTGCTCAACTGCTAA at -161 (score 6.1)
  groS (TC0387): Heat shock protein 60 family co-chaperone GroES
  groL (TC0386): Heat shock protein 60 family chaperone GroEL
